Putrescine biosynthesis via agmatine pathway in Salmonella paratyphi A (strain AKU_12601)

Class: Amine and polyamine biosynthesis

Sub-pathway: putrescine from agmatine
Step 1 of 1: Agmatinase, gene speB (SSPA2748), UniProt B5BFP3, EC 3.5.3.11
  agmatine + H2O = urea + putrescine [RHEA:13929]
  Cofactors: Mn(2+)
  Evidence for the pathway: by sequence model
